MNXR200387: reaction in the MetaNetX namespace

Reaction: (L-methionyl)adenylate + initiator tRNAMet = AMP + an L-methionyl-[elongator tRNAMet]
Not balanced or not checked.
Compounds:
- (L-methionyl)adenylate (MNXM1560070; metacycM:CPD-26472), C15H23N6O8PS, charge 0, SMILES CSCC[C@H]([NH3+])C(=O)OP(=O)([O-])OC[C@H]1O[C@@H](N2C=NC3=C(N)N=CN=C32)[C@H](O)[C@@H]1O
- initiator tRNAMet (MNXM88204; metacycM:Initiation-tRNAmet), C28H34N11O21P3*, charge -3, SMILES [*]OP(=O)([O-])OC[C@H]1O[C@@H](N2C=CC(N)=NC2=O)[C@H](O)[C@@H]1OP(=O)([O-])OC[C@H]1O[C@@H](N2C=CC(N)=NC2=O)[C@H](O)[C@@H]1OP(=O)([O-])OC[C@H]1O[C@@H](N2C=NC3=C(N)N=CN=C32)[C@H](O)[C@@H]1O
- AMP (MNXM728294; chebi:456215), C10H12N5O7P, charge -2, SMILES NC1=NC=NC2=C1N=CN2[C@@H]1O[C@H](COP(=O)([O-])[O-])[C@@H](O)[C@H]1O
- an L-methionyl-[elongator tRNAMet] (MNXM731227; metacycM:Charged-MET-tRNAs), C33H44N12O22P3S*, charge -2, SMILES [*]OP(=O)([O-])OC[C@H]1O[C@@H](N2C=CC(N)=NC2=O)[C@H](O)[C@@H]1OP(=O)([O-])OC[C@H]1O[C@@H](N2C=CC(N)=NC2=O)[C@H](O)[C@@H]1OP(=O)([O-])OC[C@H]1O[C@@H](N2C=NC3=C(N)N=CN=C32)[C@H](OC(=O)[C@@H]([NH3+])CCSC)[C@@H]1O

The same reaction in each source database:
- MetaCyc RXN-23916: (L-methionyl)adenylate + initiator tRNAMet => an L-methionyl-[initiator tRNAMet] + AMP + H+
